Reactions and enzymes of one metabolic pathway
- 5-hydroxyfuranocoumarin 5-O-methyltransferase (EC 2.1.1.69): S-adenosyl-L-methionine + a 5-hydroxyfurocoumarin = S-adenosyl-L-homocysteine + a 5-methoxyfurocoumarin
   note: natural substrates
   ids: KEGG R02882; MetaCyc 2.1.1.69-RXN,RXN-8448; BRENDA BR43912
- umbelliferone 6-dimethylallyltransferase (EC 2.5.1.139): dimethylallyl diphosphate + umbelliferone = diphosphate + demethylsuberosin
   note: natural substrates
   ids: MetaCyc RXN-8382; BRENDA BR51973
-  (EC 1.14.13); no enzyme assigned: Psoralen + NADPH + Oxygen + H+ <=> Bergaptol + NADP+ + H2O
   note: natural substrates
   ids: MetaCyc RXN-8387
- marmesin synthase (EC 1.14.14.66): demethylsuberosin + dioxygen + reduced [NADPH-hemoprotein reductase] = (+)-marmesin + oxidized [NADPH-hemoprotein reductase] + H2O
   note: natural substrates, generic, protein
   ids: MetaCyc RXN-8383
- psoralen synthase (EC 1.14.14.141): (+)-marmesin + reduced [NADPH-hemoprotein reductase] + dioxygen = psoralen + oxidized [NADPH-hemoprotein reductase] + acetone + H2O
   note: natural substrates, generic, protein
   ids: MetaCyc RXN-8386
Gene names in square brackets are Swiss-Prot proteins with that EC number.

Pathway: linear furanocoumarin biosynthesis (MetaCyc pathway; reactions matched in BKMS-react)